MIR149: innate immunity interactions
Curated in InnateDB. Organism: Homo sapiens.

- EGR1 interacts with MIR149 (physical association; MIR149 dna). chromatin immunoprecipitation assay, lymphocyte, chronic myeloid leukemia cell line, PMID 20811575